Organism: Pseudomonas aeruginosa PAO1
Location: Cytoplasmic
Specific function: nitrate reductase activity

## Gene Ontology
Function: nitrate reductase activity

Protein: NapD protein of periplasmic nitrate reductase (napD, PA1175)